Regulon: GabR regulon
Species: Staphylococcus saprophyticus subsp. saprophyticus ATCC 15305
Database: RegPrecise 3
Biological process: Gamma-aminobutyrate utilization
Effector: Pyridoxal-5-phosphate; Gamma-aminobutyric acid
Regulator family: GntR/MocR
Regulator locus tag: SSP0186
Regulog: GabR - Staphylococcaceae
Regulator type: Transcription factor
Regulation mode: repressor (activator)
Size: 3 genes in 1 operons
Method: comparative genomics reconstruction; positions are relative to the first gene's start codon

Regulated operons:
Operon gabT-gabD-gabP
  Site: TACCAT-(13)-CTGGTA-(10)-GACCAA at -98 (score 11.7)
  gabT (SSP0187): Gamma-aminobutyrate:alpha-ketoglutarate aminotransferase (EC 2.6.1.19)
  gabD (SSP0188): Succinate-semialdehyde dehydrogenase [NADP+] (EC 1.2.1.16)
  gabP (SSP0189): Gamma-aminobutyrate permease
